A KEGG ortholog group

Functional classification
KEGG Orthology (KO) > Brite Hierarchies > Protein families: signaling and cellular processes > Transporters
Transporters > Other transporters > Electrochemical potential-driven transporters

The ortholog described above: arsenical pump membrane protein
KEGG ortholog K03893
Symbol: arsB

Genes in model organisms
Escherichia coli K-12 MG1655: arsB
Bacillus subtilis subsp. subtilis 168: ydfA, ywrK
Mycobacterium tuberculosis H37Rv: arsB2
Pseudomonas aeruginosa PAO1: arsB

Cross-references
COG: COG1055
TC: 2.A.45.1 3.A.4.1

References
Meng YL et al. As(III) and Sb(III) uptake by GlpF and efflux by ArsB in Escherichia coli. J Biol Chem 279:18334-41 (2004) PMID:14970228
